Reaction: D-Fructose-2,6-bisphosphate 2-phosphohydrolase
KEGG reaction R02731

Equation
beta-D-Fructose 2,6-bisphosphate + H2O <=> beta-D-Fructose 6-phosphate + Orthophosphate

Compounds
  H2O (C00001, H2O)
  Orthophosphate (C00009, H3PO4)
  beta-D-Fructose 2,6-bisphosphate (C00665, C6H14O12P2)
  beta-D-Fructose 6-phosphate (C05345, C6H13O9P)

Substrate-product pairs
  beta-D-Fructose 2,6-bisphosphate / beta-D-Fructose 6-phosphate (RC00152)

Pathways
  Fructose and mannose metabolism (map00051)
  Metabolic pathways (map01100)

Enzymes
  fructose-2,6-bisphosphate 2-phosphatase (EC 3.1.3.46)

Orthologs
  6-phosphofructo-2-kinase / fructose-2,6-biphosphatase 3 (PFKFB3, K01103): human PFKFB1, PFKFB2, PFKFB3, PFKFB4; Arabidopsis F2KP
  fructose-2,6-bisphosphatase (TIGAR, K14634): human TIGAR
